Pathway figure: Targeted Therapy in HR+ HER2− Metastatic Breast Cancer: Current Clinical Trials and Their Implications for CDK4/6 Inhibitor Therapy and beyond Treatment Options
Paper: Targeted Therapy in HR+ HER2− Metastatic Breast Cancer: Current Clinical Trials and Their Implications for CDK4/6 Inhibitor Therapy and beyond Treatment Options. Constanze Elfgen, et al. Cancers (Basel). 2021 Dec;13(23):5994. PMC8656925, F1
Automatic matches of the figure's words to Homo sapiens gene names (unchecked): MTOR, CDK6, CDK4
Automatic matches of the figure's words to Mus musculus gene names (unchecked): Mtor, Cdk6, Cdk4, ras

Caption: The RAS and PI3K pathway increase mTOR activity which enhance D-type cyclins. The activated complex of D-type cyclins and CK4/6 leads to inactivation of retinoblastoma-associated protein (RB) and therefore to S-phase progression.
